Relations of Homo sapiens PITPNC1 in Comparative Toxicogenomics Database, through Pathway Commons
Gene-to-gene relations here were derived automatically, often by joining two papers through a shared chemical. They need not mean that one gene acts on the other.

PITPNC1 has its expression controlled by ESR2 [PMID 19059307]; NOG [PMID 27188386].
PITPNC1 is affected by 17beta-estradiol [PMID 20823114, 21795739]; 2-palmitoylglycerol [PMID 37199045]; 5-azacytidine [PMID 20823114]; 8-Br-cAMP [PMID 20147733]; Arsenic [PMID 25304211]; Arsenic Trioxide [PMID 26705709]; aflatoxin B1 [PMID 20106945, 27153756, 30157460]; all-trans-retinoic acid [PMID 23724009]; aristolochic acid A [PMID 33212167]; benzo[a]pyrene [PMID 19770486, 20064835, 20106945, 21569818, 21632981, 21715664 and 4 more]; benzo[a]pyrene diol epoxide I [PMID 26238291]; benzo[e]pyrene [PMID 30157460]; bucladesine [PMID 20823114]; cadmium atom [PMID 21120746]; cadmium dichloride [PMID 26472689]; caffeine [PMID 35688186]; cisplatin [PMID 27392435]; copper(II) chloride [PMID 17211630]; copper(II) sulfate [PMID 19549813]; cyclosporin A [PMID 25562108]; dorsomorphin [PMID 27188386]; doxorubicin [PMID 29803840]; formaldehyde [PMID 23649840, 27664576]; genistein [PMID 20884965, 32186404]; lead(0) [PMID 28903495].
PITPNC1 is affected by medroxyprogesterone acetate [PMID 20823114]; methapyrilene [PMID 30157460]; methyl methanesulfonate [PMID 23649840]; methylmercury chloride [PMID 28001369]; nickel atom [PMID 24768652]; paracetamol [PMID 22230336, 29067470]; potassium chromate [PMID 22714537]; quercetin [PMID 21632981]; raloxifene hydrochloride [PMID 19059307]; sodium arsenite [PMID 29301061]; sunitinib [PMID 31533062]; tamoxifen [PMID 19059307]; temozolomide [PMID 31758290]; trichostatin A [PMID 24935251, 26272509, 27188386]; urethane [PMID 28818685]; valproic acid [PMID 25979313, 28001369, 29154799]; vorinostat [PMID 18769122].